A KEGG ortholog group

The ortholog described above: Autographiviridae DNA primase/helicase
KEGG ortholog K26860
